scarna1 (ZFIN:ZDB-GENE-150915-1)
Organism: Danio rerio
Type: Gene Ontology causal activity model

Annotated activities:
- ZDB-SNORNAG-150915-1 acts causally upstream of or within heart development [PMID 25916634]
- ZDB-SNORNAG-150915-1 acts causally upstream of or within regulation of alternative mRNA splicing, via spliceosome [PMID 25916634]